Pathway figure: Glucocorticoid-independent modulation of GR activity: Implications for immunotherapy
Paper: Glucocorticoid-independent modulation of GR activity: Implications for immunotherapy. Janet P. Hapgood, et al. Pharmacol Ther. ;165:93-113. PMC5195849, F4

Caption: Upon binding to their respective receptors, external stimuli result in a signaling cascade that either directly, or indirectly via upregulation of another protein (Y), result in changes in the GR signalling pathway. In the absence of GCs, these include changes in unliganded GR affinity for GCs, binding to chaperones, immunophillins and/or site-specific GR phosphorylation (see , as well as section 5 for desensitizing and section 6 for priming, for details on the specific external signals). These changes, however, do not result in a GR-mediated transcriptional effect. Only upon co-stimulation with GCs, does the GR get recruited to promoters and elicit a transcriptional effect. In the case of priming, the modifications are all enhanced (green arrows), for example to increase GR phosphorylation or nuclear translocation, whereas in the case of desensitizing (red arrows), the modifications result in, for example, less GR nuclear translocation or decreased GC binding. Increased GR phosphorylation, can be involved in both priming and desensitization, depending on context. Labels are as for and .
